Histamine/HRH3 ligand/receptor (Human)
GO-CAM causal activity model. Organism: Homo sapiens.

Activities:
1. histamine receptor activity, enabled by HRH3 [PMID 10347254]
   input: GNAI1 [PMID 38647423]
   occurs in: plasma membrane [PMID 10347254]
   part of: adenylate cyclase-activating G protein-coupled receptor signaling pathway [PMID 10347254]
   small-molecule activator (+): histaminium (located in extracellular region)
   directly positively regulates (+) step 2 (GNAI1 G protein activity) [PMID 10347254]

2. G protein activity, enabled by GNAI1 [PMID 16204467]
   occurs in: cytoplasmic side of plasma membrane [PMID 17635935]
   part of: adenylate cyclase-activating G protein-coupled receptor signaling pathway [GO_REF:0000024]
Other statements:
- extracellular region

Gene products: GNAI1, HRH3